A drug

Properties:
Formula: C19H20ClN3. HCl
Exact mass: 361.1113
Mol weight: 362.29

Efficacy:
Antiallergic, Anticonvulsant, TRP channel inhibitor

Targets:
TRPC5

Pathways of the targets:
Axon guidance (hsa04360)

Name of this drug: Clemizole hydrochloride (JAN/USAN)
KEGG drug D01705
Also called: Allercur (TN); Reactrol (TN)

Classification:
Target-based classification of drugs > Ion channels > Voltage-gated ion channels > Transient receptor potential channels > TRPC5

Comment:
Treatment of convulsions in Dravet syndrome and Lennox-Gastaut syndrome
Chemical structure group: DG02846

Cross-references:
CAS: 1163-36-6
PubChem: 7848768
LigandBox: D01705
